Purine nucleotide biosynthesis in Salmonella typhi

Class: Purine metabolism

Regulator: HTH-type transcriptional repressor PurR, gene purR (STY1692), UniProt Q8Z6P1
  Function: Is the main repressor of the genes involved in the de novo synthesis of purine nucleotides, regulating purB, purC, purEK, purF, purHD, purL, purMN and guaBA expression. PurR is allosterically activated to bind its cognate DNA by binding the purine corepressors, hypoxanthine or guanine, thereby effecting transcription repression.
